GTPase-activating protein BEM3 (BEM3, UniProt P32873)

Organism: Saccharomyces cerevisiae S288C

Function:
Rho GTPase activating protein (RhoGAP); involved in control of the cytoskeleton organization; targets the essential Rho-GTPase Cdc42p, which controls establishment and maintenance of cell polarity, including bud-site assembly. - SGD

Regulation:
GTPase-activating protein BEM3 inhibits (-) Cell division control protein 42